Caption: Prebiotic formation of feedstock molecules and their reactions towards amino acids. Gray arrows represent reactions taken from literature and black arrows represent reactions performed in this work. a) Reaction of HNO2 (1) formed from NO with volcanic SO2 for N‐fixation leads to hydroxylamine (7) and ammonia (8). b) A chemical scenario, in which prebiotically plausible glycolaldehyde reacts with hydroxylamine (7) and ammonia (8) to produce oxime feedstock molecules from which α‐aminonitriles such as 11 and 12 and then amino acids such as Gly and Ser can form. The red lines show the putative Strecker pathway involving reactions of 10 to 11 and 3 to 12 under intermediate formation of HCN (13). c) HCN (13) can also form in a dry‐down reaction via the elimination of water from formaldoxime (14). This process can provide further feedstock molecules such as formic acid (5), guanidine (15) urea (16) and other amidinium compounds along published pathways.[ 51, 52, 53, 54, 55 ] d) Connected shallow pond model for the simultaneous formation of Gly and Ser from glycolaldehyde (3)
Paper: The Origin of the Feedstock Molecules for Life on the Hadean Earth. Nikolai Diukarev, et al. Angew Chem Int Ed Engl. 2025 Sep 01;64(42). PMC12518691, F2
Pathway figure: Prebiotic formation of feedstock molecules and their reactions towards amino acids
